JV 1-52
Homo sapiens, Comparative Toxicogenomics Database, MeSH C453741

Effects on cell and tissue processes:
- JV 1-52 results in decreased cell population proliferation, in Pancreas, Cell Line, Tumor (PMID 11390017)
